TRNA modification in Burkholderia mallei (strain NCTC 10229)

Class: tRNA modification

Member: tRNA-cytidine(32) 2-sulfurtransferase, gene ttcA (BMA10229_A2039), UniProt A2S7T4, EC 2.8.1.-
  cytidine(32) in tRNA + S-sulfanyl-L-cysteinyl-[cysteine desulfurase] + AH2 + ATP => 2-thiocytidine(32) in tRNA + L-cysteinyl-[cysteine desulfurase] + A + AMP + diphosphate + H(+) [RHEA:57048]
  Cofactors: Mg(2+), [4Fe-4S] cluster
  Location: Cytoplasm
  Function: Catalyzes the ATP-dependent 2-thiolation of cytidine in position 32 of tRNA, to form 2-thiocytidine (s(2)C32). The sulfur atoms are provided by the cysteine/cysteine desulfurase (IscS) system.
  Evidence for the pathway: by sequence model
